Candidate Homo sapiens genes, from OCR of the figure and alias matching: NOTCH2, NOTCH1, WNT16, WNT4, WNT1, WNT10B, WNT11, WNT2B, WNT9A, WNT2, WNT3, WNT5A, NOTCH3, WNT5B, WNT3A, WNT7B, WNT8A, WNT8B, WNT9B, WNT10A, WNT7A, NOTCH4, WNT6

Caption: Variants of the Notch-Wnt crosstalk. (a) Co-operative and synergistic regulation of gene transcription when both pathways are active. (b) Sequential signaling is initiated when one active pathway promotes transcription of the ligand of the other pathway (top: active Notch signaling promotes expression of Wnt ligands; below: active Wnt signaling promotes expression of Notch ligands). (c) Examples of direct molecular crosstalk (top: both pathways are activated, but β-catenin is inhibited by NICD (inhibitory crosstalk); below: the Notch pathway is activated and co-activates intracellularly the Wnt cascade (activating crosstalk).
Paper: Targeting Wnt Signaling via Notch in Intestinal Carcinogenesis. Elke Kaemmerer, et al. Cancers (Basel). 2019 Apr;11(4):555. PMC6520938, F3
Pathway figure: Variants of the Notch-Wnt crosstalk
